# (Gal)1 (Hex)1 (Neu5Ac)1 (Ser)1
KEGG glycan G06738

Properties:
  Mass: 615.5 (Ser)
  Composition: (Gal)1 (Hex)1 (Neu5Ac)1 (Ser)1

Cross-references:
  CCSD
  GlyTouCan: G55169DK
  JCGGDB: JCGG-STR006959
